Pathway figure: Polyamine biosynthetic pathway in plants ()
Paper: Metabolism of Polyamines in Transgenic Cells of Carrot Expressing a Mouse Ornithine Decarboxylase cDNA. Scott E. Andersen, et al. Plant Physiol. 1998 Jan;116(1):299-307. PMC35170, F1
